A biochemical reaction

## Equation
4-Hydroxybenzoate + Oxygen + NADH + H+ <=> 3,4-Dihydroxybenzoate + NAD+ + H2O

## Compounds
- H2O (C00001, H2O)
- NAD+ (C00003, C21H28N7O14P2)
- NADH (C00004, C21H29N7O14P2)
- Oxygen (C00007, O2)
- H+ (C00080, H)
- 4-Hydroxybenzoate (C00156, C7H6O3)
- 3,4-Dihydroxybenzoate (C00230, C7H6O4)

## Substrate-product pairs
- NAD+ / NADH (RC00001)
- 4-Hydroxybenzoate / 3,4-Dihydroxybenzoate (RC00046)

## Pathways
- Benzoate degradation (map00362)
- Metabolic pathways (map01100)
- Microbial metabolism in diverse environments (map01120)
- Degradation of aromatic compounds (map01220)

The reaction described above: 4-hydroxybenzoate,NADH:oxygen oxidoreductase (3-hydroxylating)
KEGG reaction R01296

## Enzymes
- 4-hydroxybenzoate 3-monooxygenase [NAD(P)H] (EC 1.14.13.33)

## Comment
- NADPH (see R01298)

## Cross-references
- RHEA: 19476
